GDP-L-fucose biosynthesis I (from GDP-D-mannose)

Organism: Arabidopsis thaliana
Source: AraCyc 15.0

Reactions in order:
1. GDP-α-D-mannose => H2O + GDP-4-dehydro-α-D-rhamnose (EC 4.2.1.47; GDPMANDEHYDRA-RXN)
   enzyme: GDP-mannose 4,6-dehydratase, encoded by AT5G66280.1; evidence: computational
   enzyme: GDP-mannose 4,6-dehydratase, encoded by AT3G51160.1; evidence: computational, experimental, PMID 9050909
   enzyme: GDP-mannose 4,6-dehydratase, gene not recorded; cofactors: NADPH; evidence: experimental, PMID 9050909
2. H+ + NADPH + GDP-4-dehydro-α-D-rhamnose => GDP-β-L-fucose + NADP+ (EC 1.1.1.271; 1.1.1.271-RXN)
   enzyme: GDP-4-keto-6-deoxymannose-3,5-epimerase-4-reductase, encoded by GER1 (AT1G73250.1); evidence: experimental, PMID 12881408
   enzyme: GDP-4-keto-6-deoxymannose-3,5-epimerase-4-reductase, encoded by GER2 (AT1G17890.1); evidence: computational

Genes (4): GMD1, MUR1, GER1, GER2

Identifier: PWY-66
Synonyms: GDP-L-fucose biosynthesis I (de novo synthesis)
Pathway class: GDP-sugar Biosynthesis
Linked pathways: GDP-α-D-mannose -> GDP-mannose biosynthesis
Evidence: experimental
References: PMID 12881408

Summary:
General Information:

L-Fucose is an important monosaccharide found in a diverse array of organisms. It is a carbohydrate component of bacterial lipopolysaccharides, mammalian and plant glycoproteins (such as the human antigenic glycoproteins or glycolipids of erythrocyte membranes) and various plant cell wall polysaccharides. It is found in xyloglucans and rhamnogalacturonans I and II. Fucosylation is performed by fucosyltransferases which require the activated form GDP-L-fucose (GDP-Fuc) as the donor substrate.

The formation of UDP-Fuc occurs via two routes: a) a de novo synthesis route from GDP-D-mannose (this pathway), and b) a salvage pathway leading to the formation of UDP-Fuc from free L-fucose (GDP-L-fucose biosynthesis II (from L-fucose)). 

Key Notes on the Enzymes:

The de novo synthesis of GDP-Fuc from GDP-D-mannose (GDP-Man) comprises three catalytic steps, a 4,6-dehydration, a 3,5-epimerization, and a 4-reduction. The first reaction step is catalyzed by GDP-D-mannose-4,6-dehydratase which involved the formation of the intermediate GDP-4-keto-6-deoxy-D-mannose. In Arabidopsis, the MUR1 encodes a protein which was shown to possess this catalytic activity. In Arabidopsis, E.coli and humans, the second and third reactions steps have been shown to be catalyzed by a single bifunctional polypeptide: GDP-4-keto-6-deoxymannose-3,5-epimerase-4-reductase [PMID 12881408, 9525924, 8910301]. The coexpression of Arabidopsis thaliana MUR1 and GER1 (encoding for GDP-4-keto-6-deoxymannose-3,5-epimerase-4-reductase) genes in yeast cells led to the production of GDP-Fuc from GDP-Man [PMID 12881408].
